A drug group

Name of this drug group: Prenylamine
KEGG drug group DG00232

## Members
* D02383  Prenylamine (USAN/INN)
* D02167  Prenylamine lactate (JAN)

## Comment
* ATC code: C01DX02
